Pregnenolone
Tetraodon, Comparative Toxicogenomics Database, MeSH D011284

Interactions in context:
- Pregnenolone binds to and results in increased activity of NR1I2 protein (PMID 21291553)
